Relations of Homo sapiens RPS29P9 in Comparative Toxicogenomics Database, through Pathway Commons

RPS29P9 is affected by butan-1-ol [PMID 29432896].